kelch-like protein 26
KEGG ortholog K10463
Symbol: KLHL26

[Genes in model organisms]
- Homo sapiens (human): KLHL26
- Mus musculus (house mouse): Klhl26
- Rattus norvegicus (rat): Klhl26
